Activation, estrogen receptor alpha leads to prolonged estrus cycle via decreased kisspeptin release
Adverse outcome pathway 609, AOP-Wiki. Short name: Activation, ERα leads to prolonged estrus cycle via decreased kisspeptin

Abstract:
Estrogen receptor alpha (ERa) is a nuclear transcription factor involved in regulation of many physiological processes in mammals. Binding by estrogen induces the transcription of target genes. Here we focus on the role of ERa in the hypothalamus- pituitary-gonadal (HPG) axis involved in reproductive development and the estrus cycle through activation of kisspeptin.
Kisspeptin is a key signalling neuropeptide hormone in mammals. Positive feedback for kisspeptin hormone production is due to increased levels of estrogen binding to Estrogen Receptor Alpha (ERa) receptors in neurons from the anteroventral periventricular nucleus (AVPV) region of the hypothalamus, while negative feedback for kisspeptin hormone production is due to ERa receptor activation of the neurons from the arcuate nucleus (ARC) region of the hypothalamus (Uenoyama et al. 2021). Kisspeptin signalling is important for prompting hormone production for coordinating the estrus cycle.
Gonadotropin-releasing hormone (GnRH) is produced by the hypothalamus. Increases in GnRH stimulates increased production of gonadotropins. Luteinizing hormone (LH) and Follicle-stimulating hormone (FSH) are gonadotropins of particular interest because of their roles in regulating gonadal steroid biosynthesis, development of reproductive organs, and the estrus cycle. Decreased Gonadotropin-releasing, luteinizing hormone, and follicle-stimulating hormone levels and/or release frequency leads to issues in reproductive development (Casarini and Simoni 2021; Howard 2021) and abnormal estrus cycles (Uenoyama et al. 2021).
The estrus cycle is a coordinated series of changes that results in fertility in mammals. Changes to the uterus and vagina are coordinated through hormone signaling, including Progesterone, Estradiol, Luteinizing Hormone, and Follicle-Stimulating Hormone in order to progress through metestrus, diestrus, proestrus, and estrous phases (Miller and Takahashi 2014; Swift et al. 2014). Prolonged estrus occurs when the normal estrus cycle progression has been disrupted, generally through increased diestrus.
This AOP links ERa activation to prolonged estrus as one of the adverse outcomes observed in Endocrine Disruptor Screening Program (EDSP) protocol (US EPA 1998, 2011; OECD 2025).

Events in order:
1. Molecular initiating event: Activation, estrogen receptor alpha [molecular level]
2. Key event: Decreased, release of kisspeptin from anteroventral periventricular nucleus (AVPV) neurons [cellular level]
3. Key event: Decreased, GnRH pulsatility/release [cellular level]
4. Key event: Decreased, Gonadotropins [tissue level]
5. Adverse outcome: prolonged, estrus cycle [individual level]

Causal links:
- Activation, estrogen receptor alpha leads to Decreased, release of kisspeptin from anteroventral periventricular nucleus (AVPV) neurons (adjacent, evidence moderate)
- Decreased, release of kisspeptin from anteroventral periventricular nucleus (AVPV) neurons leads to Decreased, GnRH pulsatility/release (adjacent, evidence high)
- Decreased, GnRH pulsatility/release leads to Decreased, Gonadotropins (adjacent, evidence high)
- Decreased, Gonadotropins leads to prolonged, estrus cycle (adjacent, evidence high)

Taxa (evidence): mammals (moderate)
Life stages: Adult, reproductively mature (moderate), Juvenile (moderate)
Sex: Female (high)

Background:
This AOP was part of an Environmental Protection Agency effort to develop AOPs that establish scientifically supported causal linkages between alternative endpoints measured using new approach methodologies (NAMs) and guideline apical endpoints measured in Tier 1 and Tier 2 test guidelines (U.S. EPA, 2025) employed by the Endocrine Disruptor Screening Program (EDSP). A series of key events that represent significant, measurable, milestones connecting molecular initiation to apical endpoints indicative of adversity were identified based on scientific review articles and empirical studies. Additionally, scientific evidence supporting the causal relationships between each pair of key events was assembled and evaluated. The present effort focused primarily on empirical studies with laboratory rodents and other mammals.

Development strategy:
The scope of the aforementioned EPA project was to develop AOP(s) relevant to apical endpoints observed in the test guidelines, based on mechanisms consistent with empirical studies. The literature used to support this AOP and its constituent pages began with the test guidelines and followed to primary, secondary, and/or tertiary works concerning the relevant underlying biology. KE and KER page creation and re-use was determined using Handbook principles where page re-use was preferred.

Regulatory relevance (prolonged, estrus cycle):
Prolonged estrus cycle is an adverse outcome monitored in Endocrine Disruptor Screening Program (EDSP) protocol US EPA 1998, 2011; OECD 2025).

Overall assessment:
1. Support for Biological Plausibility of Key Event Relationships: Is there a mechanistic relationship between KEup and KEdown consistent with established biological knowledge?
Key Event Relationship (KER) | Level of Support Strong = Extensive understanding of the KER based on extensive previous documentation and broad acceptance. Moderate = Support of the relationship based on empirical studies, with some inference of receptor activation in laboratory mammals from in vitro studies.
Relationship 3646: Activation estrogen receptor alpha leads to decreased AVPV kisspeptin release | Moderate support. The relationship between activation of estrogen receptor alpha and decreased AVPV kisspeptin release is broadly accepted and supported among humans and laboratory mammal data. Activation of estrogen receptor alpha is often studied in vitro, with activation of estrogen receptor alpha inferred in laboratory mammal studies when downstream effects are consistent with in vitro observations. Activation of estrogen receptor alpha can lead to either increase or decrease of AVPV kisspeptin release depending on the stressor. Broadly, neonatal developmental stressor exposure can disrupt the Hypothalamic-Pituitary-Gonadal axis, decreasing AVPV kisspeptin release and subsequently decreasing hormone levels (Bateman and Patisaul 2008; Homma et al. 2009; Navarro et al. 2009; Patisaul et al. 2009; Ichimura et al. 2015a; Ichimura et al. 2015b), dampening response to hormones. Alternatively, stressor exposure can lead to increased AVPV kisspeptin release and subsequent increased hormone levels (Adachi et al. 2007; Clarkson et al. 2008; Tomikawa et al. 2012; Wang et al. 2014), accelerating the response to hormones in the expected direction from estrogen receptor alpha activation to increased AVPV kisspeptin release.
Relationship 3647: Decreased AVPV kisspeptin release leads to decreased GnRH pulsatility/release. | Strong support. The relationship between decreased AVPV kisspeptin release and decreased GnRH release is broadly accepted and supported among humans and laboratory mammal data.
Relationship 3832: Decreased GnRH pulsatility/release leads to decreased gonadotropins | Strong support. The relationship between decreased GnRH release and decreased gonadotropins is broadly accepted and supported among humans and laboratory mammal data.
Relationship 3649: Decreased gonadotropins leads to prolonged estrus cycle | Strong support. The relationship between decreased gonadotropins and prolonged estrus is broadly accepted and supported among humans and laboratory mammal data.
Overall | Moderate to Strong support. Extensive understanding of the relationships between events from empirical studies from humans and laboratory mammals, with some inference of estrogen receptor alpha activation from in vitro studies when performing laboratory mammal studies.

Domain of applicability:
Life Stage: Applies to adult, reproductively mature and juveniles.
Sex: Applies to females.
Taxonomic: Primarily studied in laboratory rodents (have an estrus cycle) and humans (have a menstrual cycle which differs from estrus cycle by shedding of uterine lining). Plausible for most mammals due to conserved hormone pathways regulating hypothalamus-pituitary-gonadal axis processes. For vertebrates, kisspeptin and kisspeptin receptors are absent from birds; the relationship between estrogen and kisspeptin is also unclear for fish and may play a compensatory rather than one required for normal endocrine cycling (Sivalingam et al 2022). GnRH and gonadotropins are widespread among amphibians, reptiles, fish, birds, and mammals (Duan and Allard 2020; Hollander-Cohen et al. 2021).

Essentiality of the key events:
2. Essentiality of Key Events: Are downstream KEs and/or the AO prevented if an upstream KE is blocked?
Key Event (KE) | Level of Support Strong = Direct evidence from specifically designed experimental studies illustrating essentiality and direct relationship between key events.
MIE 1065 Activation estrogen receptor alpha | Strong support. Activation of estrogen receptor alpha leads to decreased AVPV kisspeptin release. Evidence is available from toxicant studies and gene-knock out studies with in vitro human cell lines and intact laboratory mammals. Best evidence for essentiality for activation of estrogen receptor alpha is baseline levels of kisspeptin in the absence of stressor. Activation of estrogen receptor alpha can lead to either increase or decrease of AVPV kisspeptin release depending on the stressor.
KE 968 Decreased AVPV kisspeptin release | Strong support. Decreased AVPV kisspeptin release leads to decreased GnRH pulsality/release. Evidence is available from toxicant studies, gene-knock out studies, and ovariectomized animal studies. Best evidence for essentiality for decreased AVPV release is in stressor studies with observed decreased GnRH hormone levels, and restored GnRH levels from supplemental addition of kisspeptin.
KE 530 Decreased GnRH pulsatility/release | Strong support. Decreased GnRH pulsatility/release leads to decreased gonadotropins. Evidence is available from toxicant studies and ovariectomized animal studies. Best evidence for essentiality for decreased GnRH pulsatility/release is in hormone replacement studies in which normal gonadotropin levels are restored from GnRH addition to animals with low GnRH levels from a stressor.
KE 1986 Decreased Gonadotropins | Strong support. Decreased gonadotropins leads to prolonged estrus. Evidence is available from toxicant studies and ovariectomized animal studies. Best evidence for essentiality for decreased gonadotropins is from hormone replacement studies in which normal estrus cycles are restored after administration of exogenous gonadotropins to animals that were exhibiting prolonged estrus and low gonadotropin levels after exposure to a stressor.
AO 1075 Prolonged estrus cycle | This is the final event of the AOP.
Overall | Strong support. Direct evidence from empirical studies from laboratory mammals and human cell lines for all key events.

Weight of evidence:
3. Empirical Support for Key Event Relationship: Does empirical evidence support that a change in KEup leads to an appropriate change in KEdown?
Key Event Relationship (KER) | Level of Support Strong = Experimental evidence from exposure to toxicant shows consistent change in both events across taxa and study conditions.
Relationship 3646: Activation estrogen receptor alpha leads to decreased AVPV kisspeptin release | Strong support. Activation of estrogen receptor alpha leads to decreased AVPV kisspeptin release. Evidence is available from toxicant studies and gene-knock out studies. Activation of estrogen receptor alpha occurred earlier in the time-course of exposure decreased AVPV kisspeptin release, and the concentrations that Activated estrogen receptor alpha were equal to or lower than the concentrations that decreased AVPV kisspeptin release. Therefore, the data support a causal relationship. In some in vivo laboratory mammal studies, activation of estrogen receptor alpha is inferred by kisspeptin response from a stressor known to be an ERa agonist from in vitro studies.
Relationship 3647: Decreased AVPV kisspeptin release leads to decreased GnRH pulsatility/release. | Strong support. Decreased AVPV kisspeptin release leads to decreased GnRH pulsatility/release. Evidence is available from toxicant studies, gene-knock out studies, and ovariectomized animal studies. Decreased AVPV kisspeptin release occurred earlier in the time-course of exposure than loss of decreased GnRH pulsatility/release, and the concentrations that decreased AVPV kisspeptin release were equal to or lower than the concentrations that decreased GnRH pulsatility/release. Therefore, the data support a causal relationship.
Relationship 3832: Decreased GnRH pulsatility/release leads to decreased gonadotropins | Strong support. Decreased GnRH pulsatility/release leads to decreased gonadotropins. Evidence is available from toxicant studies and ovariectomized animal studies. Decreased GnRH pulsatility/release occurred earlier in the time-course of exposure than decreased gonadotropins, and the concentrations that Decreased GnRH pulsatility/release were equal to or lower than the concentrations that decreased gonadotropins. Therefore, the data support a causal relationship.
Relationship 3649: Decreased gonadotropins leads to prolonged estrus cycle | Strong support. Decreased gonadotropins leads to prolonged estrus. Evidence is available from toxicant studies and ovariectomized animal studies. Decreased gonadotropins occurred earlier in the time-course of exposure than prolonged estrus, and the concentrations that Decreased gonadotropins were equal to or lower than the concentrations that prolonged estrus. Therefore, the data support a causal relationship.
Overall | Strong support. Evidence from empirical studies shows consistent change relationships in upstream and downstream events, with upstream events occurring earlier in the time-course of exposure and at equal or lower concentrations than downstream events, supporting causal relationships.

Known modulating factors:
Modulating Factor (MF) | Influence or Outcome | KER(s) involved
| |

References:
Adachi S, Yamada S, Takatsu Y, Matsui H, Kinoshita M, Takase K, Sugiura H, Ohtaki T, Matsumoto H, Uenoyama Y, Tsukamura H, Inoue K, Maeda K. 2007. Involvement of anteroventral periventricular metastin/kisspeptin neurons in estrogen positive feedback action on luteinizing hormone release in female rats. Journal of Reproduction and Development 53(2): 367-378.
Bateman HL, Patisaul HB. 2008. Disrupted female reproductive physiology following neonatal exposure to phytoestrogens or estrogen specific ligands is associated with decreased GnRH activation and kisspeptin fiber density in the hypothalamus. Neurotoxicology 29(6): 988-997.
Casarini L, Simoni M. 2021. Recent advances in understanding gonadotropin signaling. Faculty Reviews 10: 41.
Clarkson J, d’Anglemont de Tassigny X, Moreno AS, Colledge WH, Herbison AE. 2008. Kisspeptin–GPR54 signaling is essential for preovulatory gonadotropin-releasing hormone neuron activation and the luteinizing hormone surge. Journal of Neuroscience 28(35): 8691–8697.
Duan C, Allard J. 2020. Gonadotropin-releasing hormone neuron development in vertebrates. General and Comparative Endocrinology. 292: 113465.
Hollander-Cohen L, Golan M, Levavi-Sivan B. 2021. Differential Regulation of Gonadotropins as Revealed by Transcriptomes of Distinct LH and FSH Cells of Fish Pituitary. International Journal of Molecular Sciences 22(12): 6478.
Homma T, Sakakibara M, Yamada S, Kinoshita M, Iwata K, Tomikawa J, Kanazawa T, Matsui H, Takatsu Y, Ohtaki T, Matsumoto H, Uenoyama Y, Maeda K, Tsukamura H. 2009. Significance of neonatal testicular sex steroids to defeminize anteroventral periventricular kisspeptin neurons and the GnRH/LH surge system in male rats. Biology of Reproduction 81(6): 1216-25.
Howard SR. 2021. Interpretation of reproductive hormones before, during and after the pubertal transition—identifying health and disordered puberty. Clinical Endocrinolology 95: 702-715.
Ichimura R, Takahashi M, Morikawa T, Inoue K, Maeda J, Usuda K, Yokosuka M, Watanabe G, Yoshida M. 2015a. Prior attenuation of KiSS1/GPR54 signaling in the anteroventral periventricular nucleus is a trigger for the delayed effect induced by neonatal exposure to 17alpha-ethynylestradiol in female rats. Reproductive Toxicology 51: 145-156.
Ichimura R, Takahashi M, Morikawa T, Inoue K, Kuwata K, Usuda K, Yokosuka M, Watanabe G, Yoshida M. 2015b. The Critical Hormone-Sensitive Window for the Development of Delayed Effects Extends to 10 Days after Birth in Female Rats Postnatally Exposed to 17alpha-Ethynylestradiol. Biology of Reproduction 93(2): 32.
Miller BH, Takahashi JS. 2014. Central circadian control of female reproductive function. Frontiers in Endocrinology 4(1): 195.
Navarro VM, Sánchez-Garrido MA, Castellano JM, Roa J, García-Galiano D, Pineda R, Aguilar E, Pinilla L, Tena-Sempere M. 2009. Persistent impairment of hypothalamic KiSS-1 system after exposures to estrogenic compounds at critical periods of brain sex differentiation. Endocrinology. 150(5): 2359-2367.
Organisation for Economic Co-operation and Development. 2025. Test No. 443: Extended One-Generation Reproductive Toxicity Study, OECD Guidelines for the Testing of Chemicals, Section 4, OECD Publishing, Paris. https:// https://www.oecd.org/en/publications/test-no-443-extended-one-generation-reproductive-toxicity-study_9789264185371-en.html (retrieved 11 Dec 2025)
Patisaul HB, Todd KL, Mickens JA, Adewale HB. 2009. Impact of neonatal exposure to the ERalpha agonist PPT, bisphenol-A or phytoestrogens on hypothalamic kisspeptin fiber density in male and female rats. Neurotoxicology. 30(3): 350-357.
Sivalingam M, Ogawa S, Trudeau VL, Parhar IS. 2022. Conserved functions of hypothalamic kisspeptin in vertebrates. General and Comparative Endocrinology 317: 113973.
Swift KM, Gary NC, Urbanczyk PJ. 2024. On the basis of sex and sleep: the influence of the estrous cycle and sex on sleep-wake behavior. Frontiers in Neuroscience 18:1426189.
Tomikawa J, Uenoyama Y, Ozawa M, Fukanuma T, Takase K, Goto T, Abe H, Ieda N, Minabe S, Deura C, Inoue N, Sanbo M, Tomita K, Hirabayashi M, Tanaka S, Imamura T, Okamura H, Maeda K, Tsukamura H. 2012. Epigenetic regulation of Kiss1 gene expression mediating estrogen-positive feedback action in the mouse brain. Proceedings of the National Academy of Science 109(20): E1294-E1301.
Uenoyama, Y., Inoue, N., Nakamura, S., and Tsukamura, H. Kisspeptin Neurons and Estrogen–Estrogen Receptor α Signaling: Unraveling the Mystery of Steroid Feedback System Regulating Mammalian Reproduction. 2021. International Journal of Molecular Sciences 22(17): 9229.
U.S. Environmental Protection Agency. 1998. Health Effects Test Guidelines OPPTS 870.3800 Reproduction and Fertility Effects. https://ntp.niehs.nih.gov/sites/default/files/iccvam/suppdocs/feddocs/epa/epa_870_3800.pdf (retrieved 24 December 2025)
U.S. Environmental Protection Agency. 2025. EDSP Test Guidelines and Guidance Document. https://www.epa.gov/test-guidelines-pesticides-and-toxic-substances/edsp-test-guidelines-and-guidance-document (retrieved 25 July 2025).
U.S. Environmental Protection Agency. 2011. Pubertal Development and Thyroid Function in Intact Juvenile/Peripubertal Female Rats Assay OCSPP Guideline 890.1450 https://www.epa.gov/sites/default/files/2015-07/documents/final_890.1450_female_pubertal_assay_sep_8.24.11.pdf (retrieved 24 December 2025)
Wang X, Chang F, Bai Y, Chen F, Zhang J, Chen L. 2014. Bisphenol A enhances kisspeptin neurons in anteroventral periventricular nucleus of female mice. Journal of Endocrinology 28(35): 201-213.